Organism: Bos taurus
Type: enzyme
EC: 6.1.1.22
General function: Translation, ribosomal structure and biogenesis

## Associated metabolites
L-Asparagine

## Pathways
Aspartate Metabolism (SMP0087165); Protein Synthesis: Asparagine (SMP0119385)

Protein: Asparaginyl-tRNA synthetase, cytoplasmic (gene NARS, UniProt Q2KJG3, BMDBP00840)